2-Methylphloroglucinol (cpd15107) in ModelSEED biochemistry

formula C7H8O3, charge 0, mass 140.0; SMILES Cc1c(O)cc(O)cc1O; InChIKey BPHYZRNTQNPLFI-UHFFFAOYSA-N

Synonyms: 2,4,6-Trihydroxytoluene

KEGG C16401

Formed in:
- 2,4,6-Triaminotoluene => 2-Methylphloroglucinol (rxn07830)
- p-Cresol => 2-Methylphloroglucinol (rxn07831)